Chrm2 (MGI:MGI:88397)
GO-CAM causal activity model. Organism: Mus musculus.

Annotated activities:
- Chrm2 has G protein-coupled acetylcholine receptor activity [mutant phenotype: PMID 9990086]
- Chrm2 acts causally upstream of or within G protein-coupled acetylcholine receptor signaling pathway [mutant phenotype: PMID 9990086]